A biochemical reaction

Equation
Palmitoyl-CoA + [Protein]-L-cysteine <=> S-Palmitoylprotein + CoA

Compounds
* CoA (C00010, C21H36N7O16P3S)
* Palmitoyl-CoA (C00154, C37H66N7O17P3S)
* [Protein]-L-cysteine (C02743, C4H6N2O2SR2)
* S-Palmitoylprotein (C17202, C20H36N2O3SR2)

Substrate-product pairs
* CoA / Palmitoyl-CoA (RC00004)
* [Protein]-L-cysteine / S-Palmitoylprotein (RC00004)

Name of this reaction: palmitoyl-CoA:[protein]-L-cysteine S-palmitoyltransferase
KEGG reaction R10484

Enzymes
* protein S-acyltransferase (EC 2.3.1.225)

Cross-references
* RHEA: 36686
